Organism: Clostridium botulinum A str. ATCC 3502
Source: RegPrecise 3
Regulator type: RNA regulatory element
Size: 3 genes in 1 operons
Method: comparative genomics reconstruction; positions are relative to the first gene's start codon

Regulated operons:
- rplU-ysxB-rpmA. Element: GGCTTTTGTAGACCG... at -85 (score 32). Genes: rplU (CBO2989): LSU ribosomal protein L21p; ysxB (CBO2988): FIG139598: Potential ribosomal protein; rpmA (CBO2987): LSU ribosomal protein L27p.

Regulon: L21_leader regulon
Biological process: Ribosome biogenesis
Regulator family: RF00559
Regulog: L21_leader - Clostridiaceae
